One subsystem of Ankrah2021 - Genome scale metabolic model of Drosophila gut microbe Acetobacter fabarum (BioModels MODEL2002040002), a genome-scale metabolic model of Acetobacter fabarum: 4 reactions and 6 genes.

- ATP + UMP ⇌ ADP + UDP in the cytoplasm. UMP kinase (EC 2.7.4.14), encoded by HK20_09755 or HK20_08515 or HK20_09940.
- ATP + UDP ⇌ ADP + UTP in the cytoplasm. Nucleoside-diphosphate kinase (ATP:UDP) (EC 2.7.4.6), encoded by HK20_12665.
- ATP + Ammonium + UTP ⇌ ADP + CTP + 2 H+ + Phosphate in the cytoplasm. CTP synthase  NH3 (EC 6.3.4.2), encoded by HK20_01610 or HK20_06300.
- ATP + L-Glutamine + H2O + UTP → ADP + CTP + L-Glutamate + 2 H+ + Phosphate in the cytoplasm. CTP synthase (glutamine) (EC 6.3.4.2), encoded by HK20_01610 or HK20_06300.

Genes: HK20_09755, HK20_08515, HK20_09940, HK20_12665, HK20_01610, HK20_06300

Subsystem: Pyrimidine metabolism (UTP and CTP de novo biosynthesis)